Receptor: RXFP1
Organism: Homo sapiens
Protein name: Relaxin receptor 1

Ligands in cell-cell communication lists:
RLN1 (Prorelaxin H1): listed by CellCall (via LIANA), CellChatDB (via LIANA), CellChatDB v2, CellPhoneDB (via LIANA), CellPhoneDB v5, CellTalkDB, Cellinker (via LIANA), ConnectomeDB2025, Guide to Pharmacology (via LIANA), LIANA consensus, LRdb, NeuronChatDB, NicheNet v1, NicheNet v2, OmniPath ligrecextra, Pavlicev 2017, Qiao 2014, Ramilowski 2015, connectomeDB2020, iTALK; RLN signalling; secreted signaling; KEGG: hsa04080; Signaling by Relaxin; ligand-receptor; Neuropeptide; secreted ligand; literature supported; stimulation; PMID 11809971, 16411781, 25761609
RLN3 (Relaxin-3): listed by Baccin 2019 (via LIANA), CellChatDB (via LIANA), CellChatDB v2, CellPhoneDB (via LIANA), CellPhoneDB v5, CellTalkDB, Cellinker (via LIANA), ConnectomeDB2025, Guide to Pharmacology (via LIANA), LIANA consensus, LRdb, NicheNet v1, NicheNet v2, OmniPath ligrecextra, Pavlicev 2017, Qiao 2014, Ramilowski 2015, connectomeDB2020, iTALK; RLN signalling; secreted signaling; KEGG: hsa04080; Signaling by Relaxin; ligand-receptor; secreted ligand; literature supported; stimulation; PMID 12506116, 15649866, 14522968, 16411781, 16365033, 25761609
RLN2 (Prorelaxin H2): listed by CellCall (via LIANA), CellPhoneDB (via LIANA), CellPhoneDB v5, CellTalkDB, Cellinker (via LIANA), ConnectomeDB2025, Guide to Pharmacology (via LIANA), HPMR (via LIANA), LIANA consensus, LRdb, NicheNet v1, NicheNet v2, OmniPath ligrecextra, Pavlicev 2017, Qiao 2014, Ramilowski 2015, connectomeDB2020, iTALK; Signaling by Relaxin; ligand-receptor; secreted ligand; literature supported; stimulation; PMID 11809971, 12506116, 15649866, 16411781, 22973049, 18434306
INSL3 (Insulin-like 3): listed by CellChatDB (via LIANA), CellChatDB v2, CellPhoneDB (via LIANA), CellTalkDB, Cellinker (via LIANA), ConnectomeDB2025, LIANA consensus, NicheNet v1, NicheNet v2, OmniPath ligrecextra; RLN signalling; secreted signaling; KEGG: hsa04080; inferred from the human pair; predicted; stimulation; PMID 32103204, 16411781, 25761609, 23303914
INSL5 (Insulin-like peptide INSL5): listed by CellChatDB (via LIANA), CellChatDB v2, LIANA consensus, OmniPath ligrecextra; RLN signalling; secreted signaling; KEGG: hsa04080
24-Epibrassinolide: listed by MetaLinksDB; metabolite binding; score 360
ADCYAP1 (Pituitary adenylate cyclase-activating polypeptide): listed by NicheNet v1; predicted
ADM (Pro-adrenomedullin): listed by NicheNet v1; predicted
ADM2 (Protein ADM2): listed by NicheNet v1; predicted
ADP: listed by MetaLinksDB; metabolite binding; score 360
AVP (Vasopressin-neurophysin 2-copeptin): listed by NicheNet v1; predicted
Adenosine triphosphate: listed by MetaLinksDB; metabolite binding; score 939
C1QTNF8 (Complement C1q tumor necrosis factor-related protein 8): listed by ConnectomeDB2025; PMID 24014093
CALCA (Calcitonin gene-related peptide 1): listed by NicheNet v1; predicted
CALCB (Calcitonin gene-related peptide 2): listed by NicheNet v1; predicted
CGA (Glycoprotein hormones alpha chain): listed by NicheNet v1; predicted
CRH (Corticotropin-releasing hormone): listed by NicheNet v1; predicted
FSHB (Follitropin subunit beta): listed by NicheNet v1; predicted
GCG (Pro-glucagon): listed by NicheNet v1; predicted
GHRH (Somatoliberin): listed by NicheNet v1; predicted
GIP (Gastric inhibitory polypeptide): listed by NicheNet v1; predicted
Glycerol: listed by MetaLinksDB; metabolite binding; score 224
IAPP (Islet amyloid polypeptide): listed by NicheNet v1; predicted
L-Fucose: listed by MetaLinksDB; metabolite binding; score 345
LHB (Lutropin subunit beta): listed by NicheNet v1; predicted
NPS (Neuropeptide S): listed by NicheNet v1; predicted
PG(16:0/18:0): listed by MetaLinksDB; metabolite binding; score 370
POMC (Pro-opiomelanocortin): listed by NicheNet v1; predicted
PTH (Parathyroid hormone): listed by NicheNet v1; predicted
PTH2 (Tuberoinfundibular peptide of 39 residues): listed by NicheNet v1; predicted
PTHLH (Parathyroid hormone-related protein): listed by NicheNet v1; predicted
Polyethylene glycol: listed by MetaLinksDB; metabolite binding; score 413
SCT (Secretin): listed by NicheNet v1; predicted
Sodium: listed by MetaLinksDB; metabolite binding; score 286
TSHB (Thyrotropin subunit beta): listed by NicheNet v1; predicted
VIP (VIP peptides): listed by NicheNet v1; predicted